GABA-A receptor (Gabra4, Gabrb3, Gabrd)
Rattus norvegicus, CORUM

The preferred subunit stoichiometry for alpha4beta3delta GABA-A receptors is 2alpha, 2beta and 1delta (PMID:24206220).

Functions: GABA-A receptor activity
Purification: experimental
Reference: PMID 18079275

Subunits (3):
- Gabra4 (gamma-aminobutyric acid type A receptor subunit alpha 4): Gamma-aminobutyric acid receptor subunit alpha-4
- Gabrb3 (gamma-aminobutyric acid type A receptor subunit beta 3): Gamma-aminobutyric acid receptor subunit beta-3
- Gabrd (gamma-aminobutyric acid type A receptor subunit delta): Gamma-aminobutyric acid receptor subunit delta
